Organism: Homo sapiens

Regulation collected from pathway and interaction resources:
- IL13 (Interleukin-13) activates [this gene product] [ACSN, CellCall, CellChatDB, CellPhoneDB, CellTalkDB, Cui2007, DIP, DLRP, Fantom5, HINT, HPMR, HPRD, ICELLNET, InnateDB, IntAct, KEGG, Ramilowski2015, STRING, UniProt, Wang, connectomeDB2020, iTALK; PMID 1270434311003390, 26471366, 20223216, 8663118, 11003391, 11313257, 22952195, 23972995, 27629921, 12704343, 11, 12223527, 12401408, 14610620, 14657224, 14985454, 15099563, 18250477, 18451175, 20184663, 21097505, 23180781, 23331499, 26192618, 26755705, 9535722]
- IL4 (Interleukin-4) acts on [this gene product] [CellCall, CellTalkDB, Fantom5, HPRD, Ramilowski2015, connectomeDB2020, iTALK; PMID 9130652]
- Signalling regulators without a cited paper, each inhibits [this gene product]: CBL, CBLB, CBLC, PTPN6, SOCS1, SOCS2, SOCS3, SOCS4, SOCS5, SOCS7 [Wang]
- Signalling regulators without a cited paper, each activates [this gene product]: STAT6 [Wang]
- Binding partners, no direction known: CHI3L1 [HINT, IntAct; PMID 23972995, 28143526]; TMEM219 [HINT, IntAct; PMID 27629921, 29427412]

Intercellular roles and location: cell surface, extracellular, intracellular, plasma membrane, plasma membrane transmembrane, receptor, transmembrane, transmembrane predicted
SignaLink pathways: JAK/STAT

Target: IL13RA2
Identifier: Q14627
Protein name: Interleukin-13 receptor subunit alpha-2